Characterised fungal biosynthetic genes: herqueinone (FunBGCs)

Organism: Penicillium herquei NRRL 1040

Genes, in cluster order
- phnH (AQV03780.1; 149 aa, +): DUF3237 protein PhnH

References: PMID 28240554